MNXR114013: N-acetyl-L-aspartyl-L-glutamate:L-glutamate ligase (ADP, N-acetyl-L-aspartyl-L-glutamyl-L-glutamate-forming)

Reaction: N-acetyl-L-aspartyl-L-glutamate (MNXM1371055) + ATP (MNXM3) + L-glutamate (MNXM741173) = N-acetyl-L-aspartyl-L-glutamyl-L-glutamate (MNXM146183) + H(+) (MNXM1) + ADP (MNXM40333) + phosphate (MNXM9)
Mass and charge balanced.
Compounds:
- N-acetyl-L-aspartyl-L-glutamate (MNXM1371055; chebi:76931), C11H13N2O8, charge -3, SMILES CC(=O)N[C@@H](CC(=O)[O-])C(=O)N[C@@H](CCC(=O)[O-])C(=O)[O-]
- ATP (MNXM3; chebi:30616), C10H12N5O13P3, charge -4, SMILES NC1=NC=NC2=C1N=CN2[C@@H]1O[C@H](COP(=O)([O-])OP(=O)([O-])OP(=O)([O-])[O-])[C@@H](O)[C@H]1O
- L-glutamate (MNXM741173; chebi:29985), C5H8NO4, charge -1, SMILES [NH3+][C@@H](CCC(=O)[O-])C(=O)[O-]
- N-acetyl-L-aspartyl-L-glutamyl-L-glutamate (MNXM146183; chebi:76935), C16H19N3O11, charge -4, SMILES CC(=O)N[C@@H](CC(=O)[O-])C(=O)N[C@@H](CCC(=O)[O-])C(=O)N[C@@H](CCC(=O)[O-])C(=O)[O-]
- H(+) (MNXM1; mnx:PROTON), H, charge 1, SMILES [H+]
- ADP (MNXM40333; chebi:456216), C10H12N5O10P2, charge -3, SMILES NC1=NC=NC2=C1N=CN2[C@@H]1O[C@H](COP(=O)([O-])OP(=O)([O-])[O-])[C@@H](O)[C@H]1O
- phosphate (MNXM9; chebi:43474), HO4P, charge -2, SMILES [H]OP(=O)([O-])[O-]
EC numbers: 6.3.2.42 (N-acetylaspartylglutamylglutamate synthase)

The same reaction in each source database:
- KEGG R10693 (N-acetyl-L-aspartyl-L-glutamate:L-glutamate ligase (ADP, N-acetyl-L-aspartyl-L-glutamyl-L-glutamate-forming)): ATP + N-Acetylaspartylglutamate + L-Glutamate <=> ADP + Orthophosphate + N-Acetylaspartylglutamylglutamate
- ModelSEED rxn40434 (N-acetyl-L-aspartyl-L-glutamate:L-glutamate ligase (ADP, N-acetyl-L-aspartyl-L-glutamyl-L-glutamate-forming)): ATP + L-Glutamate + NAAG = ADP + Phosphate + H+ + N-Acetylaspartylglutamylglutamate
